fbxl22 (ZFIN:ZDB-GENE-050227-1)
GO-CAM causal activity model. Organism: Danio rerio.

Annotated activities:
- fbxl22 acts causally upstream of or within SCF-dependent proteasomal ubiquitin-dependent protein catabolic process [mutant phenotype: PMID 22972877]
- fbxl22 acts causally upstream of or within regulation of cardiac muscle cell contraction [mutant phenotype: PMID 22972877]